Organism: Homo sapiens
Source: OmniPath, functional category of intercellular communication

Members (4286):
, A1BG, AAK1, AATK, ABAT, ABCA10, ABCA13, ABCA2, ABCA3, ABCA4, ABCA5, ABCA6, ABCA8, ABCA9, ABCB1, ABCB10, ABCB11, ABCB4, ABCB5, ABCB6, ABCB7, ABCB8, ABCB9, ABCC1, ABCC10, ABCC11, ABCC12, ABCC2, ABCC3, ABCC4, ABCC5, ABCC6, ABCC8, ABCC9, ABCD1, ABCD2, ABCD3, ABCG1, ABCG2, ABCG4, ABHD12, ABHD2, ABHD6, ABL1, ABL2, ACACA, ACACB, ACAT1, ACAT2, ACE
ACE2, ACER1, ACER2, ACER3, ACHE, ACKR1, ACKR2, ACKR3, ACKR4, ACOD1, ACR, ACSS2, ACVR1, ACVR1B, ACVR1C, ACVR2A, ACVR2B, ACVRL1, ADA, ADAM15, ADAM18, ADAM19, ADAM20, ADAM21, ADAM23, ADAM28, ADAM29, ADAM30, ADAM32, ADAM33, ADAM7, ADAM8, ADAM9, ADAMTS1, ADAMTS10, ADAMTS12, ADAMTS13, ADAMTS14, ADAMTS15, ADAMTS16, ADAMTS17, ADAMTS18, ADAMTS19, ADAMTS2, ADAMTS20, ADAMTS3, ADAMTS4, ADAMTS5, ADAMTS6, ADAMTS7
ADAMTS8, ADAMTS9, ADCK1, ADCK2, ADCK5, ADCY1, ADCY10, ADCY2, ADCY3, ADCY4, ADCY5, ADCY6, ADCY8, ADCY9, ADCYAP1R1, ADGRA1, ADGRA2, ADGRA3, ADGRB1, ADGRB2, ADGRB3, ADGRD1, ADGRD2, ADGRE1, ADGRE2, ADGRE3, ADGRE4P, ADGRE5, ADGRF1, ADGRF2P, ADGRF3, ADGRF4, ADGRF5, ADGRG1, ADGRG2, ADGRG3, ADGRG4, ADGRG5, ADGRG6, ADGRG7, ADGRL1, ADGRL2, ADGRL3, ADGRL4, ADGRV1, ADIPOR1, ADIPOR2, ADK, ADORA1, ADORA2A
ADORA2B, ADORA3, ADRA1A, ADRA1B, ADRA1D, ADRA2A, ADRA2B, ADRA2C, ADRB1, ADRB2, ADRB3, AEBP1, AGER, AGTR1, AGTR2, AHCY, AHR, AIM2, AIMP1, AKR1B1, AKR1C3, AKT2, AKT3, ALDH2, ALDH5A1, ALDH9A1, ALK, ALOX12, ALOX12B, ALOX15, ALOX15B, ALOXE3, ALPG, ALPK1, ALPK3, AMD1, AMELX, AMHR2, AMIGO1, AMN, AMY2A, ANGPTL3, ANKAR, ANKH, ANKK1, ANO1, ANO6, ANPEP, ANTXR1, ANTXR2
ANTXRL, ANXA1, ANXA2, ANXA4, ANXA9, AOAH, AOPEP, APCDD1, APCS, APEH, APLNR, APLP1, APLP2, APOBR, APP, AQP10, AQP11, AQP2, AQP3, AQP4, AQP5, AQP7, AQP8, AQP9, AR, ARAF, ARG1, ARG2, ARRB1, ARRB2, ARRDC4, ASAH1, ASAH2, ASAH2B, ASGR1, ASGR2, ASH1L, ASIC1, ASIC2, ASIC3, ASPG, ASTL, ATAD2, ATAD2B, ATG4B, ATM, ATP10A, ATP10B, ATP10D, ATP11A
ATP11B, ATP11C, ATP12A, ATP13A1, ATP13A2, ATP13A3, ATP13A4, ATP13A5, ATP1A1, ATP1A2, ATP1A4, ATP1B2, ATP2A1, ATP2A2, ATP2A3, ATP2B1, ATP2B2, ATP2B3, ATP2B4, ATP2C1, ATP2C2, ATP4A, ATP4B, ATP5F1A, ATP5F1B, ATP5F1C, ATP5F1D, ATP5F1E, ATP5ME, ATP5MF, ATP5MGL, ATP5PB, ATP5PD, ATP5PF, ATP6AP2, ATP6V0A1, ATP6V0A2, ATP6V0A4, ATP6V0B, ATP6V0C, ATP6V0D1, ATP6V0D2, ATP6V0E1, ATP6V0E2, ATP6V1A, ATP6V1B1, ATP6V1B2, ATP6V1C1, ATP6V1C2, ATP6V1D
ATP6V1E1, ATP6V1E2, ATP6V1F, ATP6V1G1, ATP6V1G2, ATP6V1G3, ATP6V1H, ATP7A, ATP7B, ATP8A1, ATP8A2, ATP8B1, ATP8B2, ATP8B3, ATP8B4, ATP9A, ATP9B, ATR, ATRN, ATRNL1, AURKA, AURKB, AURKC, AVPR1A, AVPR1B, AVPR2, AXL, AZIN2, BACE1, BACE2, BAMBI, BAP1, BAZ1A, BAZ1B, BAZ2A, BAZ2B, BCAM, BCAT2, BCHE, BCKDK, BCL2, BCL2L1, BCL2L2, BCL6, BCR, BDKRB1, BDKRB2, BIRC2, BIRC3, BIRC5
BIRC6, BIRC7, BIRC8, BLK, BMP1, BMP10, BMP2K, BMPR1A, BMPR1B, BMPR2, BMX, BOC, BPTF, BRAF, BRD1, BRD2, BRD3, BRD4, BRD7, BRD8, BRD9, BRDT, BRPF1, BRPF3, BRS3, BRSK1, BRSK2, BRWD1, BRWD3, BSG, BTK, BTLA, BTN1A1, BTN2A1, BTN2A2, BTN2A3P, BTN3A1, BTN3A2, BTN3A3, BTNL10P, BTNL3, BTNL8, BTNL9, BUB1, BUB1B, BUD31, C17orf99, C1QB, C1QBP, C1R
C1S, C3, C3AR1, C5AR1, C5AR2, CA1, CA12, CA13, CA14, CA2, CA4, CA5A, CA7, CA9, CACNA1B, CACNA1D, CACNA1E, CACNA1F, CACNA1G, CACNA1H, CACNA1I, CACNA1S, CADM4, CALCR, CALCRL, CALY, CAMK1, CAMK1D, CAMK1G, CAMK2A, CAMK2B, CAMK2D, CAMK2G, CAMK4, CAMKK1, CAMKK2, CAMKV, CAP1, CAPN1, CAPN2, CARM1, CASK, CASP1, CASP10, CASP14, CASP2, CASP3, CASP4, CASP5, CASP6
CASP7, CASP8, CASP9, CASR, CAT, CATSPER2, CATSPER3, CATSPER4, CAV3, CBR1, CBS, CCBE1, CCKAR, CCKBR, CCR1, CCR10, CCR2, CCR3, CCR4, CCR5, CCR6, CCR7, CCR8, CCR9, CCRL2, CD101, CD109, CD14, CD160, CD163, CD163L1, CD177, CD180, CD19, CD1A, CD1C, CD1E, CD2, CD200, CD200R1, CD200R1L, CD207, CD209, CD22, CD226, CD24, CD244, CD247, CD248, CD27
CD28, CD300A, CD300C, CD300E, CD300LB, CD300LD, CD300LF, CD300LG, CD302, CD320, CD33, CD36, CD37, CD38, CD3D, CD3E, CD3G, CD4, CD40, CD40LG, CD44, CD46, CD47, CD5, CD52, CD53, CD55, CD59, CD6, CD63, CD68, CD69, CD7, CD72, CD74, CD79A, CD79B, CD80, CD81, CD84, CD86, CD8A, CD8B, CD8B2, CD93, CD96, CD99, CD99L2, CDA, CDC42BPA
CDC42BPB, CDC42BPG, CDC7, CDH10, CDH11, CDH13, CDH15, CDH17, CDH19, CDH2, CDH3, CDH4, CDH5, CDH6, CDH7, CDK1, CDK10, CDK11A, CDK11B, CDK12, CDK13, CDK14, CDK15, CDK16, CDK17, CDK18, CDK19, CDK2, CDK20, CDK3, CDK4, CDK5, CDK6, CDK7, CDK8, CDK9, CDKL1, CDKL2, CDKL3, CDKL4, CDKL5, CDON, CEACAM1, CEACAM19, CEACAM5, CEACAM6, CECR2, CEL, CELA1, CELA2A
CELSR1, CELSR2, CELSR3, CERK, CERS1, CERS2, CERS3, CERS4, CERS5, CERS6, CES1, CFB, CFC1, CFC1B, CFD, CGAS, CHAT, CHEK1, CHEK2, CHI3L1, CHIA, CHL1, CHRM1, CHRM2, CHRM3, CHRM4, CHRM5, CHRNA1, CHRNA10, CHRNA2, CHRNA3, CHRNA4, CHRNA5, CHRNA6, CHRNA7, CHRNA9, CHRNB1, CHRNB2, CHRNB3, CHRNB4, CHRND, CHRNE, CHRNG, CHUK, CIITA, CILK1, CIT, CKAP4, CLCN1, CLCN2
CLCN3, CLCN4, CLCN5, CLCN6, CLCN7, CLCNKA, CLCNKB, CLDN1, CLDN16, CLDN18, CLDN19, CLDN5, CLDN6, CLDN7, CLDN8, CLDN9, CLEC10A, CLEC12A, CLEC12B, CLEC14A, CLEC17A, CLEC1A, CLEC1B, CLEC2A, CLEC2B, CLEC2D, CLEC2L, CLEC4A, CLEC4C, CLEC4D, CLEC4E, CLEC4F, CLEC4G, CLEC4M, CLEC5A, CLEC6A, CLEC7A, CLEC9A, CLECL1P, CLK1, CLK2, CLK3, CLK4, CLOCK, CLSTN1, CLSTN2, CLSTN3, CLU, CMA1, CMKLR1
CMKLR2, CMTM1, CMTM3, CMTM4, CMTM6, CMTM7, CNDP1, CNDP2, CNGA1, CNGA2, CNGA3, CNGA4, CNGB1, CNGB3, CNIH4, CNR1, CNR2, CNTFR, CNTN1, CNTNAP1, CNTNAP2, CNTNAP3, CNTNAP3B, CNTNAP4, CNTNAP5, COLEC10, COLEC11, COLEC12, COMT, COQ8A, COQ8B, CPA1, CPA2, CPA3, CPA4, CPA5, CPA6, CPB1, CPB2, CPD, CPE, CPM, CPN1, CPN2, CPO, CPQ, CPVL, CPXM1, CPXM2, CPZ
CR1, CR1L, CR2, CRABP1, CRABP2, CRBN, CREBBP, CRHR1, CRHR2, CRIM1, CRIPTO, CRIPTO3, CRLF1, CRLF2, CRLF3, CRY1, CSF1, CSF1R, CSF2RA, CSF2RB, CSF3R, CSK, CSNK1A1, CSNK1A1L, CSNK1D, CSNK1E, CSNK1G1, CSNK1G2, CSNK1G3, CSNK2A1, CSNK2A2, CSNK2B, CSPG4, CTH, CTLA4, CTNS, CTRC, CTRL, CTSA, CTSB, CTSC, CTSD, CTSE, CTSF, CTSG, CTSH, CTSK, CTSL, CTSS, CTSV
CTSZ, CUBN, CUL5, CX3CL1, CX3CR1, CXADR, CXCL10, CXCL12, CXCL16, CXCL9, CXCR1, CXCR2, CXCR3, CXCR4, CXCR5, CXCR6, CYBB, CYP11A1, CYP11B1, CYP11B2, CYP17A1, CYP19A1, CYP1A1, CYP1A2, CYP1B1, CYP20A1, CYP21A2, CYP24A1, CYP26A1, CYP26B1, CYP26C1, CYP27A1, CYP27B1, CYP27C1, CYP2A13, CYP2A6, CYP2A7, CYP2B6, CYP2C18, CYP2C19, CYP2C8, CYP2C9, CYP2D6, CYP2E1, CYP2F1, CYP2J2, CYP2R1, CYP2S1, CYP2U1, CYP2W1
CYP39A1, CYP3A4, CYP3A43, CYP3A5, CYP3A7, CYP46A1, CYP4A11, CYP4A22, CYP4B1, CYP4F11, CYP4F12, CYP4F2, CYP4F22, CYP4F3, CYP4F8, CYP4V2, CYP4X1, CYP4Z1, CYP51A1, CYP7A1, CYP7B1, CYP8B1, CYSLTR1, CYSLTR2, DAG1, DAGLA, DAGLB, DAPK1, DAPK2, DAPK3, DBH, DCBLD2, DCC, DCLK1, DCLK2, DCLK3, DCN, DDAH1, DDAH2, DDC, DDR1, DDR2, DEGS1, DEGS2, DERL1, DERL2, DERL3, DGAT1, DGCR2, DHFR
DHODH, DHX58, DIO1, DIO2, DIO3, DIP2A, DISP1, DLK1, DLK2, DMPK, DNER, DNMT1, DNMT3A, DNPEP, DOT1L, DPEP1, DPEP2, DPP10, DPP3, DPP4, DPP6, DPP7, DPP8, DPP9, DPYD, DRD1, DRD2, DRD3, DRD4, DRD5, DSC1, DSC3, DSCAM, DSG3, DSG4, DSTYK, DUOX1, DUOX2, DYRK1A, DYRK1B, DYRK2, DYRK3, DYRK4, EBAG9, ECE1, ECE2, EDA2R, EDAR, EDNRA, EDNRB
EED, EEF2, EEF2K, EFEMP1, EFR3A, EGFL7, EGFR, EGLN1, EGLN2, EGLN3, EHMT1, EHMT2, EIF2AK1, EIF2AK2, EIF2AK3, EIF2AK4, ELANE, ELP3, EMB, ENO1, ENPP1, ENTPD1, ENTPD2, EP300, EPAS1, EPB41, EPB41L1, EPHA1, EPHA10, EPHA2, EPHA3, EPHA4, EPHA5, EPHA6, EPHA7, EPHA8, EPHB1, EPHB2, EPHB3, EPHB4, EPHB6, EPHX2, EPO, EPOR, ERAP2, ERBB2, ERBB3, ERBB4, ERMAP, ERN1
ERN2, ESR1, ESR2, ESRRA, ESRRB, ESRRG, EVI2A, EZH1, EZH2, EZR, F10, F11, F12, F2R, F2RL1, F2RL2, F2RL3, F3, F5, F7, F8, F9, FAAH, FAAH2, FABP1, FABP12, FABP2, FABP3, FABP4, FABP5, FABP6, FABP7, FABP9, FAS, FASLG, FASN, FAT4, FBXO10, FBXO11, FCAMR, FCAR, FCER1A, FCER1G, FCER2, FCGR1A, FCGR1BP, FCGR2A, FCGR2B, FCGR2C, FCGR3A
FCGR3B, FCGRT, FCMR, FCN1, FCN2, FCN3, FCRL1, FCRL2, FCRL3, FCRL4, FCRL5, FCRL6, FCRLA, FCRLB, FDFT1, FDPS, FER, FERMT2, FES, FFAR1, FFAR2, FFAR3, FFAR4, FGA, FGB, FGF10, FGF22, FGF8, FGF9, FGFR1, FGFR2, FGFR3, FGFR4, FGFRL1, FGG, FGR, FKBP1A, FLOT1, FLRT1, FLRT2, FLRT3, FLT1, FLT3, FLT3LG, FLT4, FLVCR1, FLVCR2, FNTA, FNTB, FOLH1
FOLH1B, FOLR1, FOLR2, FOLR3, FOXN1, FPR1, FPR2, FPR3, FRK, FSHR, FURIN, FXYD1, FXYD2, FXYD3, FXYD6, FYN, FZD1, FZD10, FZD2, FZD3, FZD4, FZD5, FZD6, FZD7, FZD8, FZD9, GAA, GABBR1, GABBR2, GABRA1, GABRA2, GABRA3, GABRA4, GABRA5, GABRA6, GABRB1, GABRB2, GABRB3, GABRD, GABRE, GABRG1, GABRG2, GABRG3, GABRP, GABRQ, GABRR1, GABRR2, GABRR3, GAD1, GAD2
GAK, GALNS, GALR1, GALR2, GALR3, GART, GAS1, GATM, GBA1, GBF1, GCGR, GCK, GCSH, GET1, GFRA1, GFRA2, GFRA3, GFRA4, GFRAL, GGA1, GGA2, GGA3, GGCT, GGCX, GGH, GGPS1, GHR, GHRHR, GHSR, GIPR, GJA10, GJA3, GJA5, GJA8, GJA9, GJB3, GJB4, GJB5, GJB6, GJB7, GJD2, GJD3, GJD4, GJE1, GLG1, GLP1R, GLP2R, GLRA1, GLRA2, GLRA3
GLRB, GLS, GLYCAM1, GNAI1, GNAI2, GNAI3, GNAQ, GNAS, GNAT1, GNAT3, GNB5, GNRHR, GNRHR2, GP1BA, GP1BB, GP5, GP6, GP9, GPA33, GPBAR1, GPC1, GPC2, GPC3, GPC4, GPC5, GPC6, GPER1, GPIHBP1, GPM6A, GPR101, GPR107, GPR108, GPR119, GPR12, GPR132, GPR135, GPR137, GPR137B, GPR137C, GPR139, GPR141, GPR142, GPR143, GPR146, GPR148, GPR149, GPR15, GPR150, GPR151, GPR152
GPR153, GPR155, GPR156, GPR157, GPR158, GPR160, GPR161, GPR162, GPR17, GPR171, GPR173, GPR174, GPR176, GPR179, GPR18, GPR182, GPR183, GPR19, GPR20, GPR21, GPR22, GPR25, GPR26, GPR27, GPR3, GPR31, GPR32, GPR32P1, GPR33, GPR34, GPR35, GPR37, GPR37L1, GPR39, GPR4, GPR42, GPR45, GPR50, GPR52, GPR55, GPR6, GPR61, GPR62, GPR63, GPR65, GPR68, GPR75, GPR78, GPR82, GPR83
GPR84, GPR85, GPR87, GPR88, GPR89A, GPRC5A, GPRC5B, GPRC5C, GPRC5D, GPRC6A, GREM1, GREM2, GRIA1, GRIA2, GRIA3, GRIA4, GRID1, GRID2, GRIK1, GRIK2, GRIK3, GRIK4, GRIK5, GRIN1, GRIN2A, GRIN2B, GRIN2C, GRIN2D, GRIN3A, GRIN3B, GRK1, GRK3, GRK4, GRK5, GRK6, GRK7, GRM1, GRM2, GRM3, GRM4, GRM5, GRM6, GRM7, GRM8, GRPR, GSK3A, GSK3B, GSR, GSTO1, GTF3C4
GUCY1A2, GUCY1B2, GUCY2C, GUCY2F, GYPA, GYPE, GZMA, GZMB, GZMK, HAS2, HASPIN, HAT1, HAVCR1, HAVCR2, HCAR1, HCAR2, HCAR3, HCK, HCN1, HCN2, HCN3, HCN4, HCRTR1, HCRTR2, HCST, HDAC1, HDAC10, HDAC11, HDAC2, HDAC3, HDAC4, HDAC5, HDAC6, HDAC7, HDAC8, HDAC9, HDC, HEXIM1, HHIP, HHLA2, HIPK1, HIPK2, HIPK3, HIPK4, HJV, HLA-DOA, HLA-DPA1, HLA-DPB1, HLA-E, HMGB1
HMGCR, HMGCS1, HMGCS2, HMMR, HMOX1, HMOX2, HPD, HPGD, HPGDS, HPSE, HRG, HRH1, HRH2, HRH3, HRH4, HS6ST3, HSD11B1, HSD11B2, HSD17B2, HSD3B2, HSP90AA1, HSP90AB1, HSP90B1, HSPA1A, HSPA1B, HSPA1L, HSPA2, HSPA5, HSPA6, HSPA8, HTR1A, HTR1B, HTR1D, HTR1E, HTR1F, HTR2A, HTR2B, HTR2C, HTR3A, HTR3B, HTR3C, HTR3D, HTR3E, HTR4, HTR5A, HTR6, HTR7, HUNK, HVCN1, HYAL2
ICOS, IDE, IDH1, IDH2, IDI1, IDI2, IDO1, IDO2, IFI16, IFI27L2, IFIH1, IFITM1, IFITM2, IFITM3, IFNAR1, IFNAR2, IFNGR1, IFNGR2, IFNLR1, IGDCC3, IGDCC4, IGF1R, IGF2R, IGFLR1, IGHA1, IGHD, IGHE, IGHM, IGSF1, IGSF3, IGSF5, IGSF6, IGSF8, IKBKB, IKBKE, IL10RA, IL10RB, IL11RA, IL12RB1, IL12RB2, IL13RA1, IL13RA2, IL15RA, IL17A, IL17RA, IL17RB, IL17RC, IL17RD, IL17RE, IL17REL
IL18R1, IL18RAP, IL1R1, IL1R2, IL1RAP, IL1RAPL1, IL1RAPL2, IL1RL1, IL1RL2, IL20RA, IL20RB, IL21R, IL22RA1, IL22RA2, IL23R, IL27, IL27RA, IL2RA, IL2RB, IL2RG, IL31RA, IL3RA, IL4R, IL5RA, IL6R, IL6ST, IL7R, IL9R, ILDR1, ILDR2, ILK, IMPA1, IMPA2, IMPDH1, IMPDH2, IMPG2, INPP1, INPP4A, INPP4B, INPP5A, INPP5B, INPP5D, INPP5E, INPP5J, INPP5K, INPPL1, INSR, INSRR, INTU, IRAK1
IRAK2, IRAK3, IRAK4, ISLR2, ITGA1, ITGA10, ITGA11, ITGA2, ITGA2B, ITGA3, ITGA4, ITGA5, ITGA6, ITGA7, ITGA8, ITGA9, ITGAD, ITGAE, ITGAL, ITGAM, ITGAV, ITGAX, ITGB1, ITGB1BP1, ITGB2, ITGB3, ITGB4, ITGB5, ITGB6, ITGB7, ITGB8, ITGBL1, ITK, ITPKA, ITPKB, ITPKC, ITPR1, ITPR2, ITPR3, IYD, IZUMO1, IZUMO1R, JAK1, JAK2, JAK3, JAML, JMJD1C, KALRN, KAT2A, KAT2B
KAT5, KAT6A, KAT6B, KAT7, KAT8, KATNA1, KCNA1, KCNA10, KCNA2, KCNA4, KCNA6, KCNA7, KCNB1, KCNB2, KCNC1, KCNC2, KCNC3, KCNC4, KCND3, KCNF1, KCNG1, KCNG2, KCNG3, KCNG4, KCNH6, KCNH7, KCNJ1, KCNJ10, KCNJ11, KCNJ12, KCNJ13, KCNJ14, KCNJ16, KCNJ2, KCNJ3, KCNJ5, KCNJ6, KCNJ9, KCNK1, KCNK10, KCNK12, KCNK13, KCNK15, KCNK16, KCNK17, KCNK18, KCNK2, KCNK3, KCNK4, KCNK5
KCNK6, KCNK7, KCNK9, KCNMA1, KCNN1, KCNN2, KCNN3, KCNQ2, KCNQ4, KCNS1, KCNS2, KCNS3, KCNT1, KCNT2, KCNU1, KCNV1, KCNV2, KCTD16, KCTD8, KDELR1, KDELR2, KDELR3, KDM1A, KDM1B, KDM2A, KDM2B, KDM3A, KDM3B, KDM4A, KDM4B, KDM4C, KDM4D, KDM4E, KDM5A, KDM5B, KDM5C, KDM5D, KDM6A, KDM6B, KDM7A, KDM8, KDR, KDSR, KEAP1, KIF11, KIR2DL1, KIR2DL2, KIR2DL3, KIR2DL4, KIR2DL5A
KIR2DL5B, KIR2DS1, KIR2DS2, KIR2DS3, KIR2DS4, KIR2DS5, KIR3DL1, KIR3DL2, KIR3DL3, KIR3DS1, KIR3DX1, KISS1R, KIT, KLB, KLK1, KLK14, KLK2, KLK3, KLK4, KLK5, KLK6, KLK7, KLK8, KLKB1, KLRB1, KLRC1, KLRC2, KLRC3, KLRC4, KLRD1, KLRF1, KLRF2, KLRG1, KLRG2, KLRK1, KMO, KMT2A, KMT2B, KMT2C, KMT2D, KMT2E, KMT5A, KMT5B, KMT5C, KRAS, KREMEN1, KREMEN2, KSR1, KSR2, KYAT1
L3MBTL3, LAG3, LAIR1, LAMA5, LAMP1, LAMP2, LAMP3, LANCL2, LAP3, LAT, LATS1, LATS2, LAYN, LBP, LCK, LDLR, LDLRAD2, LDLRAD3, LEPR, LETM1, LETM2, LETMD1, LGALS1, LGALS3, LGMN, LGR4, LGR5, LGR6, LHCGR, LIFR, LILRA1, LILRA2, LILRA3, LILRA4, LILRA5, LILRA6, LILRB1, LILRB2, LILRB3, LILRB4, LILRB5, LIMK1, LIMK2, LIN7C, LINGO1, LINGO2, LINGO3, LINGO4, LIPE, LIPF
LIPG, LMBR1L, LMTK2, LMTK3, LNPEP, LOX, LOXL2, LOXL3, LPAR1, LPAR2, LPAR3, LPAR4, LPAR5, LPAR6, LPIN1, LPIN2, LPIN3, LPP, LRFN3, LRFN5, LRP1, LRP10, LRP11, LRP12, LRP1B, LRP2, LRP3, LRP4, LRP5, LRP5L, LRP6, LRP8, LRRC24, LRRC32, LRRC4, LRRC4B, LRRC4C, LRRK1, LRRK2, LRRN2, LRRN3, LRRTM1, LRRTM2, LRRTM3, LRRTM4, LSR, LSS, LTA4H, LTB4R, LTB4R2
LTBP1, LTBP4, LTBR, LTC4S, LTF, LTK, LY6G6C, LY6G6D, LY75, LY9, LYN, LYPD4, LYVE1, MADCAM1, MAGED1, MAGEE1, MAGT1, MAK, MALRD1, MALT1, MAOA, MAOB, MAP2K1, MAP2K2, MAP2K3, MAP2K4, MAP2K5, MAP2K6, MAP2K7, MAP3K1, MAP3K10, MAP3K11, MAP3K12, MAP3K13, MAP3K14, MAP3K15, MAP3K19, MAP3K2, MAP3K20, MAP3K3, MAP3K4, MAP3K5, MAP3K6, MAP3K7, MAP3K8, MAP3K9, MAP4K1, MAP4K2, MAP4K3, MAP4K4
MAP4K5, MAPK1, MAPK10, MAPK11, MAPK12, MAPK13, MAPK14, MAPK15, MAPK3, MAPK4, MAPK6, MAPK7, MAPK8, MAPK9, MAPKAPK2, MAPKAPK3, MAPKAPK5, MARCO, MARK1, MARK2, MARK3, MARK4, MAS1, MAS1L, MAST1, MAST2, MAST3, MAST4, MASTL, MATK, MBL2, MBTPS1, MC1R, MC2R, MC3R, MC4R, MC5R, MCAM, MCFD2, MCHR1, MCHR2, MCL1, MCOLN1, MCOLN2, MCOLN3, MDM2, MEGF10, MEGF11, MEGF8, MELK
MELTF, MERTK, MET, METAP1, METAP1D, METAP2, MFAP3L, MFN1, MFN2, MFRP, MFSD2A, MFSD2B, MFSD4A, MFSD4B, MFSD5, MGAM, MGLL, MICB, MIF, MILR1, MINK1, MKNK1, MKNK2, MLKL, MLNR, MLYCD, MMD, MMD2, MME, MMP1, MMP10, MMP11, MMP12, MMP13, MMP14, MMP15, MMP16, MMP17, MMP19, MMP2, MMP20, MMP21, MMP23B, MMP25, MMP26, MMP27, MMP28, MMP3, MMP7, MMP8
MMP9, MNDA, MOG, MOGAT2, MOK, MOS, MPC1, MPC1L, MPC2, MPDU1, MPIG6B, MPL, MPO, MPST, MPZL1, MR1, MRAP2, MRC1, MRC2, MRGPRD, MRGPRE, MRGPRF, MRGPRG, MRGPRX1, MRGPRX2, MRGPRX3, MRGPRX4, MS4A1, MS4A2, MS4A4A, MSR1, MST1R, MT-ATP6, MT-ATP8, MTCH1, MTCH2, MTNR1A, MTNR1B, MTOR, MTR, MUC1, MUC5AC, MUC6, MUSK, MVD, MVK, MYBPC3, MYD88, MYH9, MYLK
MYLK2, MYLK3, MYLK4, MYO3A, MYO3B, NAAA, NAALAD2, NAALADL1, NAIP, NALCN, NAPEPLD, NAT8L, NCAM2, NCL, NCOA1, NCOA2, NCOA3, NCR1, NCR2, NCR3, NCSTN, NDP, NECTIN1, NECTIN2, NECTIN4, NEGR1, NEK1, NEK10, NEK11, NEK2, NEK3, NEK4, NEK5, NEK6, NEK7, NEK8, NEK9, NEO1, NETO1, NETO2, NFAM1, NFE2L2, NFKBIZ, NGFR, NIM1K, NIPA1, NIPA2, NIPAL1, NIPAL2, NIPAL3
NIPAL4, NISCH, NLGN1, NLGN2, NLGN3, NLGN4X, NLK, NLRC3, NLRC4, NLRC5, NLRP1, NLRP10, NLRP11, NLRP12, NLRP13, NLRP14, NLRP2, NLRP3, NLRP4, NLRP5, NLRP6, NLRP7, NLRP8, NLRP9, NLRX1, NMBR, NMUR1, NMUR2, NOD1, NOD2, NOS1, NOS2, NOS3, NOTCH1, NOTCH2, NOTCH3, NOTCH4, NOX1, NOX3, NOX4, NOX5, NPBWR1, NPBWR2, NPC1, NPEPL1, NPEPPS, NPFFR1, NPFFR2, NPR1, NPR2
NPR3, NPSR1, NPTN, NPTX1, NPTXR, NPY1R, NPY2R, NPY4R, NPY4R2, NPY5R, NPY6R, NR0B1, NR0B2, NR1D1, NR1H2, NR1H3, NR1H4, NR1I2, NR2C2, NR2E3, NR2F2, NR2F6, NR3C1, NR3C2, NR4A2, NR5A1, NR5A2, NR6A1, NRAS, NRBP1, NRBP2, NRCAM, NRDC, NRG1, NRK, NRN1, NRP1, NRP2, NRROS, NRSN1, NRXN1, NRXN2, NRXN3, NSD1, NSMAF, NT5C, NT5C1A, NT5C1B, NT5C2, NT5C3A
NT5M, NTNG2, NTRK1, NTRK2, NTRK3, NTSR1, NTSR2, NUAK1, NUAK2, NUCB1, NUDT7, OBSCN, OCRL, ODC1, OGA, OGFR, OGFRL1, OGG1, OLR1, OPN1LW, OPN1MW, OPN1MW2, OPN1MW3, OPN1SW, OPN3, OPN4, OPN5, OPRD1, OPRK1, OPRL1, OPRM1, OR10A2, OR10A3, OR10A4, OR10A5, OR10A6, OR10A7, OR10AC1, OR10AD1, OR10AG1, OR10C1, OR10D3, OR10D4P, OR10G2, OR10G3, OR10G4, OR10G6, OR10G7, OR10G8, OR10G9

Category: receptor (part 1 of 2)